Target: CATSPER3+CATSPERB
Organism: Homo sapiens
Identifier: complex of Q86XQ3_Q9H7T0

Regulation collected from pathway and interaction resources:
Signalling regulators without a cited paper, each acts on CATSPER3+CATSPERB: HSD3B1 [CellChatDB, CellPhoneDB]

Intercellular roles and location: receptor, transmembrane